Olfr1257 (MGI:MGI:3031091)
GO-CAM causal activity model. Organism: Mus musculus.

Annotated activities:
- Or4c10b acts causally upstream of or within G protein-coupled receptor signaling pathway [PMID 14611657]
- Or4c10b acts causally upstream of or within sensory perception of smell [PMID 14611657]
- Or4c10b has olfactory receptor activity [PMID 14611657]
Other statements:
- Or4c10b (located in membrane) [PMID 14611657]